Candidate Homo sapiens genes, from OCR of the figure and alias matching: TGFB3, TGFB2, ALDH2, TGFB1, ADH5

Caption: Modifier pathways that influence FA disease progression that are discussed in this review. Aldehydes act as a source of endogenous ICLs. In the context of an impaired FA pathway, overcoming the ability of aldehyde detoxifying enzymes to metabolize aldehydes results in the accumulation of ICLs that exacerbate disease progression. Hyperactive TGFβ signaling perturbs DNA repair mechanisms in a manner that further weakens ICL repair in FA cells. Drugs, or classes of drugs, that target specific components of the discussed modifier pathways are shown in red.
Paper: Recent insights into the molecular basis of Fanconi anemia: genes, modifiers, and drivers. Ronald S. Cheung, et al. Int J Hematol. ;106(3):335-344. PMC5904331, F3
Pathway figure: Modifier pathways that influence FA disease progression that are discussed in this review
